Estrogen hormone actionEstrogens mediate their responses through estrogen receptors (ERs) via multiple methods
Androgens and estrogens in benign prostatic hyperplasia: past, present and future. Tristan M. Nicholson, et al. Differentiation. ;82(4-5):184-199. PMC3179830, F3

Mechanisms of estrogen hormone actionEstrogens mediate their responses through estrogen receptors (ERs) via multiple methods. Ligand activated ERs are influenced by coregulators (activators and/or repressors), which affect ER activity. Activated ERs can respond genomically or non-genomically. Non-genomic responses may be mediated by G-protein linked 30 (GPR30), ER-α-36, or by other putative ERs. Genomic responses occur by classical and non-classical pathways. The classical ER pathway involves ERs directly binding to estrogen response elements (ERE), whereas non-classical methods involve ERs binding to various transcription factors (TF), which in turn bind to various transcription factor response elements (TFRE) such as AP-1 and SP-1. Alternatively, ERs may be phosphorylated and directly bind EREs. The classical pathway involves ligand activation of ER-α and/or ER-β and a chief regulatory aspect involves dimerization. Three potential dimers can be generated (α/α, β/β, α/β), each with profound differences in specificity of gene transcription. * phosphorylated ER may be ligand independent and bound to ERE. **non-genomic responses are typically rapid but ultimately lead to genomic responses.

Text mining of the figure suggests these Homo sapiens genes: JUNB, FOSB, GPER1, JUN, FOS, FOSL2, FOSL1, ESR1, JUND, SP1
